Reaction catalysed:
- (2E,6E)-farnesyl diphosphate = (+)-epi-isozizaene + diphosphate
Rhea reactions: (2E,6E)-farnesyl diphosphate = (+)-epi-isozizaene + diphosphate (RHEA:25992)
Cofactors recorded on its proteins: Mg(2+) (1), Mn(2+) (1), Fe(3+) (1)
Pathways recorded on its proteins:
- Sesquiterpene biosynthesis; epi-isozizaene biosynthesis (1)

Swiss-Prot proteins (1 in 1 organisms):
- Streptomyces coelicolor (strain ATCC BAA-471 / A3(2) / M145): cyc1 (Q9K499)

This is EC 4.2.3.37, epi-isozizaene synthase.
Class: Lyases (EC 4.-.-.-) > Carbon-oxygen lyases (EC 4.2.-.-) > Acting on phosphates (EC 4.2.3.-)
Comments:
- The displacement of the diphosphate group of farnesyl diphosphate occurs with retention of configuration.
- In the soil-dwelling bacterium Streptomyces coelicolor A3(2), the product of this reaction is used by EC 1.14.13.106 to produce the sesquiterpene antibiotic albaflavenone.
